Protoheme biosynthesis in Francisella tularensis subsp. mediasiatica (strain FSC147)

Class: Porphyrin-containing compound metabolism

Sub-pathway: protoheme from protoporphyrin-IX
Step 1 of 1: Ferrochelatase, gene hemH (FTM_1306), UniProt B2SDE2, EC 4.98.1.1
  heme b + 2 H(+) = protoporphyrin IX + Fe(2+) [RHEA:22584]
  Location: Cytoplasm
  Function: Catalyzes the ferrous insertion into protoporphyrin IX.
  Evidence for the pathway: by sequence model
